# Rehmaionoside B
KEGG compound C17451

[Properties]
Formula: C19H34O8
Exact mass: 390.2254
Mol weight: 390.47

[Classification]
Glycosides > O-glycosides > Iridoid glycosides

[Cross-references]
PubChem: 96023801
NIKKAJI: J707.070E
